9,10-anthracenedione, 1,3,6,8-tetrahydroxy-2-(3-hydroxy-1-(hydroxymethyl)propyl)-, (-)- (cpd22593) in ModelSEED biochemistry

formula C18H16O8, charge 0, mass 360.0; SMILES O=C1c2cc(O)cc(O)c2C(=O)c2c1cc(O)c(C(CO)CCO)c2O; InChIKey ZLIRCPWCWHTYNP-UHFFFAOYSA-N

Synonyms: 1,3,6,8-tetrahydroxy-3-[(2S)-1,4-dihydroxybutan-2-yl]anthracene-5,10-dione; versiconol

MetaCyc CPD-10174

Formed in:
- NADPH + H+ + versiconal <=> NADP + 9,10-anthracenedione, 1,3,6,8-tetrahydroxy-2-(3-hydroxy-1-(hydroxymethyl)propyl)-, (-)- (rxn25618)
- H2O + 9,10-Anthracenedione, 2-(3-(acetyloxy)-1-(hydroxymethyl)propyl)-1,3,6,8-tetrahydroxy-, (-)- => Acetate + 9,10-anthracenedione, 1,3,6,8-tetrahydroxy-2-(3-hydroxy-1-(hydroxymethyl)propyl)-, (-)- (rxn25620, EC 3.1.1.94)